Organism: Homo sapiens

Regulation collected from pathway and interaction resources:
1. CASP1 (Caspase-1) activates [this gene product] [SIGNOR; PMID 20197547]
2. MAPK1 (Mitogen-activated protein kinase 1) activates [this gene product] [HPRD, KEGG, PhosphoSite, SIGNOR, iPTMnet; PMID 17311928]
3. MAPK3 (Mitogen-activated protein kinase 3) activates [this gene product] [HPRD, PhosphoSite, SIGNOR, iPTMnet; PMID 17311928]
4. NEDD4L (E3 ubiquitin-protein ligase NEDD4-like) inhibits [this gene product] [SIGNOR; PMID 34305532]
5. PRKD1 (Serine/threonine-protein kinase D1) acts on [this gene product] [PhosphoSite, iPTMnet; PMID 17635916]
6. Signalling regulators without a cited paper, each activates [this gene product]: EPHB2, PRKACA, PRKCE [KEGG]; PDGFA, PLD2, PRKCB, PRKCG [Wang]; PLD1, PRKCA [KEGG, Wang]
7. Signalling regulators without a cited paper, each acts on [this gene product]: PRKD3 [iPTMnet]
8. NR1I2 (Nuclear receptor subfamily 1 group I member 2) induces transcription of [this gene product] [HTRI, HTRIdb, DoRothEA confidence D; PMID 19129222]
9. Phosphorylation at Ser387 by MAPK1 [HPRD, PhosphoSite, SIGNOR; PMID 17311928]; MAPK3 [HPRD, PhosphoSite, SIGNOR; PMID 17311928]
10. Phosphorylation at Ser419 by PRKD1 [PhosphoSite]; PDPK1 [PhosphoSite]
11. Phosphorylation at Ser421 by PRKD1 [PhosphoSite]; PDPK1 [PhosphoSite]
12. Phosphorylation at Thr614 by MAPK1 [PhosphoSite, SIGNOR; PMID 17311928]; MAPK3 [PhosphoSite, SIGNOR; PMID 17311928]
13. Binding partners, no direction known: FYN [HPRD, SPIKE; PMID 16316995, 17145710]; LYN [HPRD, SPIKE; PMID 16316995, 17145710]

Intercellular roles and location: intracellular, receptor, transmembrane
NetPath pathways: Tumor necrosis factor (TNF) alpha

Target: SPHK2
Identifier: Q9NRA0
Protein name: Sphingosine kinase 2